# probable transcriptional regulator (PA4135)

Organism: Pseudomonas aeruginosa PAO1
Location: Cytoplasmic
General function: regulation of transcription, DNA-templated, phenylacetate catabolic process, negative regulation of transcription, DNA-templated
Specific function: DNA binding, sequence-specific DNA binding transcription factor activity